Background and reaction design
Pathway-divergent coupling of alkynes and cyclobutenes through enantioselective cobalt catalysis. Jiwu Zhang, et al. Nat Commun. 2025;16(NA). PMC12216193, F1

a Possible reaction pathways for transition metal-catalyzed coupling of alkynes and alkenes. b Representative natural products and biologically active molecules containing a four-membered ring moiety. c Catalytic enantioselective carbon–carbon forming reactions of nonpolar cyclobutenes. d Strategies for divergent coupling through oxidative cyclization. e Cobalt-catalyzed pathway-divergent enantioselective coupling of alkynes and cyclobutenes (this work). EWG electron-withdrawing group, PC photocatalyst
